Organism: Jannaschia sp. (strain CCS1)

Sub-pathway: heme O from protoheme
Step 1 of 1: Protoheme IX farnesyltransferase, gene ctaB (Jann_3154), UniProt Q28MJ1, EC 2.5.1.141
  heme b + (2E,6E)-farnesyl diphosphate + H2O = Fe(II)-heme o + diphosphate [RHEA:28070]
  Location: Cell inner membrane; Multi-pass membrane protein
  Function: Converts heme B (protoheme IX) to heme O by substitution of the vinyl group on carbon 2 of heme B porphyrin ring with a hydroxyethyl farnesyl side group.
  Evidence for the pathway: by sequence model

Pathway: heme O biosynthesis (porphyrin-containing compound metabolism) in Jannaschia sp. (strain CCS1).
